MNXR186875: reaction in the MetaNetX namespace

Reaction: 2 (3,4-dimethoxyphenyl)methanol radical (MNXM1107917) + H(+) (MNXM1) + H2O2 (MNXM732620) + Compound-III (MNXM744286) = 2 3,4-dimethoxybenzaldehyde (MNXM2607) + Compound-I (MNXM744227) + 3 H2O (WATER)
Mass and charge balanced.
Compounds:
- (3,4-dimethoxyphenyl)methanol radical (MNXM1107917; chebi:88143), C9H11O3, charge 0, SMILES COC1=C(OC)C=C(C[O])C=C1
- H(+) (MNXM1; mnx:PROTON), H, charge 1, SMILES [H+]
- H2O2 (MNXM732620; chebi:16240), H2O2, charge 0, SMILES [H]OO[H]
- Compound-III (MNXM744286; seedM:cpd36697), C3H13FeN5O3S*2, charge 3, SMILES [*]N[C@@H](CS[Fe+3](N)(N)(N)(N)OO)C([*])=O
- 3,4-dimethoxybenzaldehyde (MNXM2607; chebi:17098), C9H10O3, charge 0, SMILES COC1=C(OC)C=C(C=O)C=C1
- Compound-I (MNXM744227; seedM:cpd36415), C3H12FeN5O2S*2, charge 4, SMILES [*]N[C@@H](CS[Fe+4](N)(N)(N)(N)=O)C([*])=O
- H2O (WATER; mnx:WATER), H2O, charge 0, SMILES [H]O[H]

The same reaction in each source database:
- ModelSEED rxn46438: H2O2 + H+ + 2 VA* + Compound-III = 3 H2O + 2 Veratraldehyde + Compound-I
